Curated chemical-gene interactions, Comparative Toxicogenomics Database
Organism: Homo sapiens

Interactions in context:
- UGT1A3 protein results in increased glucuronidation of the compound (PMID 19889628)

Compound: 24-norursodeoxycholic acid (MeSH C081331)
